GP5 (Homo sapiens): relations recorded in Comparative Toxicogenomics Database
This database curates links between chemicals and genes. Its gene-to-gene pairs are inferred by rule, often only because both genes are linked to the same chemical, so the cited papers may not show a direct effect.

GP5 is affected by S-(1,2-dichlorovinyl)-L-cysteine [PMID 35811015]; aristolochic acid A [PMID 33212167]; benzo[a]pyrene [PMID 27901495]; cadmium atom [PMID 35301059]; lipopolysaccharide [PMID 35811015]; malathion [PMID 37047231]; ochratoxin A [PMID 22124623].
GP5 is in a complex with GP1BA [PMID 14681455, 16293600, 23336709, 25297919]; GP9 [PMID 14681455, 16293600, 23336709, 25297919]; VWF.